Organism: Bacillus subtilis 168
Source: SubtiWiki

Genes in order:
1. yacL (BSU_00890): unknown
2. ispD (BSU_00900): 2-C-methyl-D-erythritol 4-phosphate cytidylyltransferase
3. ispF (BSU_00910): 2-C-methyl-D-erythrol-2,4-cyclodiphosphate synthase

Sigma factor: sigB, sigM

Operon: yacL to ispF operon
